PEX4, protein peroxin4 (Arabidopsis thaliana)

Lipid-related gene in the LIPID MAPS Proteome Database (LMP011128). Gene ID 832645. UniProt Q8LGF7.

Synonyms: F18A17.10; F18A17_10; peroxin4; PEX4; UBC21; ubiquitin-conjugating enzyme 21
Alternate names: protein peroxin4
EC Number: 6.3.2.19
Catalytic Activity: ATP + ubiquitin + protein lysine = AMP + diphosphate + protein N-ubiquityllysine. {ECO:0000255 PROSITE- ProRule:PRU00388, ECO:0000255 PROSITE-ProRule:PRU10133}.
Function: Required for peroxisome biogenesis. Necessary for the developmental elimination of obsolete peroxisome matrix proteins. May be involved in the ubiquitination of PEX5, targeting it for recycling. Accepts the ubiquitin from the E1 complex and catalyzes its covalent attachment to other proteins (By similarity). {ECO:0000250}.
Pathway: Protein modification; protein ubiquitination. {ECO:0000255 PROSITE-ProRule:PRU00388}.
Similarity: Belongs to the ubiquitin-conjugating enzyme family. {ECO:0000255 PROSITE-ProRule:PRU00388}.
Subcellular Location: Peroxisome membrane {ECO:0000250}; Peripheral membrane protein {ECO:0000250}.
Subunit: Interacts with PEX22. {ECO:0000269 PubMed:16272432}.
GO function: acid-amino acid ligase activity (IEA); ATP binding (IEA); ubiquitin-protein transferase activity (ISS)
GO process: fatty acid beta-oxidation (IMP); peroxisome organization (IMP); protein import into peroxisome matrix (IMP)
GO component: membrane (IEA); peroxisome (IEA)
Domains: Ubiquitin-conjugating enzyme E2; Ubiquitin-conjugating enzyme, active site; Ubiquitin-conjugating enzyme/RWD-like